Complex: Chemerin-like receptor 1
Species: Homo sapiens
Database: CORUM
Synonyms: CMKLR1 homomer
Functions: G protein-coupled receptor signaling pathway; calcium ion homeostasis
Cell line: HEK-293T cells
Purification: bioluminescence resonance energy transfer
Reference: PMID 23469143

Subunits (1):
- CMKLR1 (chemerin chemokine-like receptor 1): Chemerin-like receptor 1
